MNXR190882: DATP cytidine 5'-phosphotransferase

Reaction: CMP + H(+) + dADP = cytidine + dATP
Mass and charge balanced.
Compounds:
- CMP (MNXM1103302; chebi:60377), C9H12N3O8P, charge -2, SMILES NC1=NC(=O)N([C@@H]2O[C@H](COP(=O)([O-])[O-])[C@@H](O)[C@H]2O)C=C1
- H(+) (MNXM1; mnx:PROTON), H, charge 1, SMILES [H+]
- dADP (MNXM735047; chebi:57667), C10H12N5O9P2, charge -3, SMILES NC1=NC=NC2=C1N=CN2[C@H]1C[C@H](O)[C@@H](COP(=O)([O-])OP(=O)([O-])[O-])O1
- cytidine (MNXM1363925; chebi:17562), C9H13N3O5, charge 0, SMILES NC1=NC(=O)N([C@@H]2O[C@H](CO)[C@@H](O)[C@H]2O)C=C1
- dATP (MNXM286; chebi:61404), C10H12N5O12P3, charge -4, SMILES NC1=NC=NC2=C1N=CN2[C@H]1C[C@H](O)[C@@H](COP(=O)([O-])OP(=O)([O-])OP(=O)([O-])[O-])O1
EC numbers: 2.7.1.48 (uridine/cytidine kinase)

The same reaction in each source database:
- BiGG DACTPP (DATP cytidine 5'-phosphotransferase): CMP C9H12N3O8P + DADP C10H12N5O9P2 = Cytidine + DATP C10H12N5O12P3
- BiGG DATCY (DATP:cytidine 5'-phosphotransferase): CMP C9H12N3O8P + DADP C10H12N5O9P2 + H+ = Cytidine + DATP C10H12N5O12P3
- ModelSEED rxn01128 (dATP:cytidine 5'-phosphotransferase; R01548): dATP + Cytidine = CMP + H+ + dADP
- VMH URIK12: dATP + Cytidine => h + CMP + dADP
